Caption: Model for RIM101-dependent and RIM101-independent control of alkaline responses. Alkaline pH stimulates Rim101p activity through increased expression and proteolytic activation, both of which require Rim8p and Rim20p. Full-length Rim101p-long does not have a known activity. Processed Rim101p-short is required for the alkaline response, which includes activation of alkaline-induced genes, repression of alkaline-repressed genes, and filamentation. Since RIM101 is an alkaline-induced gene, its expression may depend on autoregulation by Rim101p-short. Alkaline pH also stimulates a RIM101-independent pathway. (We have diagrammed one RIM101-independent pathway for simplicity, but there may be several.) This pathway activates PHR2 expression (in the absence of a functional RIM101 pathway) and stimulates filamentation in conjunction with Rim101p.
Paper: RIM101-Dependent and -Independent Pathways Govern pH Responses in Candida albicans. Dana Davis, et al. Mol Cell Biol. 2000 Feb;20(3):971-978. PMC85214, F6
Pathway figure: Model for RIM101-dependent and RIM101-independent control of alkaline responses
